Reactions with no subsystem in Zymomonas mobilis (part 2 of 5)
Subsystem of Zymomonas mobilis ZM4 (BioModels BIOMD0000001088), a genome-scale metabolic model of Zymomonas mobilis. It holds 346 reactions and 187 genes.

64. glutathione-disulfide reductase, EC 1.8.1.7
   NADPH; TPNH; Reduced nicotinamide adenine dinucleotide phosphate + H+;Hydron + Glutathione disulfide; GSSG; Oxiglutatione; Oxidized glutathione → NADP+; NADP; Nicotinamide adenine dinucleotide phosphate; beta-Nicotinamide adenine dinucleotide phosphate; TPN; Triphosphopyridine nucleotide; beta-NADP+ + 2 Glutathione; 5-L-Glutamyl-L-cysteinylglycine; N-(N-gamma-L-Glutamyl-L-cysteinyl)glycine; gamma-L-Glutamyl-L-cysteinyl-glycine; GSH; Reduced glutathione  (cytoplasm)
   Genes: Q5NN75

65. gluconate 5-dehydrogenase, EC 1.1.1.69
   NADP+; NADP; Nicotinamide adenine dinucleotide phosphate; beta-Nicotinamide adenine dinucleotide phosphate; TPN; Triphosphopyridine nucleotide; beta-NADP+ + D-Gluconic acid; D-Gluconate; D-gluco-Hexonic acid ⇌ NADPH; TPNH; Reduced nicotinamide adenine dinucleotide phosphate + H+;Hydron + 5-Dehydro-D-gluconate; 5-Dehydrogluconate  (cytoplasm)

66. 7-cyano-7-deazaguanine reductase, EC 1.7.1.13
   2 NADPH; TPNH; Reduced nicotinamide adenine dinucleotide phosphate + 3 H+;Hydron + 7-Cyano-7-carbaguanine; 7-Cyano-7-deazaguanine → 2 NADP+; NADP; Nicotinamide adenine dinucleotide phosphate; beta-Nicotinamide adenine dinucleotide phosphate; TPN; Triphosphopyridine nucleotide; beta-NADP+ + 7-Aminomethyl-7-carbaguanine;7-Aminomethyl-7-deazaguanine  (cytoplasm)
   Genes: Q5NQQ4

67. 2-dehydro-D-gluconate:NADP+ 2-oxidoreductase, EC 1.1.1.274
   NADP+; NADP; Nicotinamide adenine dinucleotide phosphate; beta-Nicotinamide adenine dinucleotide phosphate; TPN; Triphosphopyridine nucleotide; beta-NADP+ + 2-Keto-D-gluconic acid; 2-Dehydro-D-gluconate; 2-Dehydro-D-gluconic acid; alpha-D-arabino-2 Hexulosonic acid ⇌ NADPH; TPNH; Reduced nicotinamide adenine dinucleotide phosphate + H+;Hydron + 2,5-Didehydro-D-gluconate; 2,5-Diketogluconic acid  (cytoplasm)

68. ubiquinone biosynthesis protein, EC 1.14.13.-
   NADPH; TPNH; Reduced nicotinamide adenine dinucleotide phosphate + Oxygen; + H+;Hydron + 2-Octaprenylphenol → H2O;Water + NADP+; NADP; Nicotinamide adenine dinucleotide phosphate; beta-Nicotinamide adenine dinucleotide phosphate; TPN; Triphosphopyridine nucleotide; beta-NADP+ + 2-Octaprenyl-6-hydroxyphenol; 3-Octaprenylcatechol  (cytoplasm)
   Genes: H2VFS0

69. beta-galactosidase, EC 3.2.1.23
   H2O;Water + Lactose; 1-beta-D-Galactopyranosyl-4-D-glucopyranose; beta-D-Gal-(1->4)-D-Glc; Milk sugar → D-Glucose; Grape sugar; Dextrose; Glucose; D-Glucopyranose + D-Galactose; D-Galactopyranose  (cytoplasm)
   Genes: Q5NP32

70. R21
   D-Glucose; Grape sugar; Dextrose; Glucose; D-Glucopyranose ⇌ alpha-D-Glucose  (cytoplasm)

71. aldose 1-epimerase, EC 5.1.3.3
   alpha-D-Glucose ⇌ beta-D-Glucose  (cytoplasm)
   Genes: Q5NP47

72. beta-galactosidase, EC 3.2.1.23
   H2O;Water + 3-Ketolactose ⇌ beta-D-Glucose + 3-Keto-beta-D-galactose  (cytoplasm)
   Genes: Q5NP32

73. R22
   D-Glucose; Grape sugar; Dextrose; Glucose; D-Glucopyranose ⇌ beta-D-Glucose  (cytoplasm)

74. aldose 1-epimerase, EC 5.1.3.3
   D-Galactose; D-Galactopyranose → alpha-D-Galactose  (cytoplasm)
   Genes: Q5NP47

75. beta-galactosidase, EC 3.2.1.23
   H2O;Water + H+;Hydron + D-Galactosyl-N-acetyl-D-galactosaminyl-(N-acetylneuraminyl)-D-galactosyl-D-glucosylceramide; GM1; GM1a; D-Galactosyl-1,3-beta-N-acetyl-D-galactosaminyl-(N-acetylneuraminyl)-D-galactosyl-D-glucosyl-N-acylsphingosine; Gal-beta1->3GalNAc-beta1->4(Neu5Ac-alpha2->3)Gal-beta1->4Glc-beta1->1'Cer ⇌ D-Galactose; D-Galactopyranose + N-Acetyl-D-galactosaminyl-(N-acetylneuraminyl)-D-galactosyl-D-glucosylceramide; GM2; Tay-Sachs ganglioside; N-Acetyl-D-galactosaminyl-(N-acetylneuraminyl)-D-galactosyl-1,4-beta-D-glucosyl-N-acylsphingosine; GalNAc-beta1->4(Neu5Ac-alpha2->3)Gal-beta1->4Glc-beta1->1'Cer  (cytoplasm)
   Genes: Q5NP32

76. beta-N-acetylhexosaminidase, EC 3.2.1.52
   H2O;Water + N-Acetyl-D-galactosaminyl-(N-acetylneuraminyl)-D-galactosyl-D-glucosylceramide; GM2; Tay-Sachs ganglioside; N-Acetyl-D-galactosaminyl-(N-acetylneuraminyl)-D-galactosyl-1,4-beta-D-glucosyl-N-acylsphingosine; GalNAc-beta1->4(Neu5Ac-alpha2->3)Gal-beta1->4Glc-beta1->1'Cer → N-Acetyl-D-galactosamine; N-Acetyl-D-chondrosamine; 2-Acetamido-2-deoxy-D-galactose + GM3; (N-Acetylneuraminyl)-D-galactosyl-D-glucosylceramide; alpha-N-Acetylneuraminyl-2,3-beta-D-galactosyl-1,4-beta-D-glucosylceramide; N-Acetylneuraminyl-2,3-alpha-D-galactosyl-1,4-beta-D-glucosylceramide; Neu5Ac-alpha2->3Gal-beta1->4Glc-beta1->1'Cer  (cytoplasm)
   Genes: H2VFN5

77. beta-fructofuranosidase, EC 3.2.1.26
   H2O;Water + Raffinose; Melitose; Melitriose; Gossypose; 6G-alpha-D-galactosylsucrose → D-Fructose; Levulose; Fruit sugar; D-arabino-Hexulose + Melibiose; 6-O-(alpha-D-Galactopyranosyl)-D-glucopyranose; D-Gal-alpha1->6D-Glucose  (cytoplasm)
   Genes: P0DJA4 or P0DJA7

78. R23
   D-Fructose; Levulose; Fruit sugar; D-arabino-Hexulose ⇌ beta-D-Fructose; beta-Fruit sugar; beta-D-arabino-Hexulose; beta-Levulose; Fructose  (cytoplasm)

79. beta-fructofuranosidase, EC 3.2.1.26
   H2O;Water + Stachyose → D-Fructose; Levulose; Fruit sugar; D-arabino-Hexulose + D-Gal alpha 1->6D-Gal alpha 1->6D-Glucose; D-Gal-alpha1->6D-Gal-alpha1->6D-Glucose; Manninotriose  (cytoplasm)
   Genes: P0DJA4 or P0DJA7

80. gluconolactonase, EC 3.1.1.17
   H2O;Water + L-Gulono-1,4-lactone; L-Gulono-gamma-lactone; gamma-Gulonolactone; L-Gulonic acid gamma-lactone; L-Gulonolactone ⇌ L-Gulonate; L-Gulonic acid; Gulonate; Gulonic acid  (cytoplasm)
   Genes: Q01578

81. gluconolactonase, EC 3.1.1.17
   H2O;Water + H+;Hydron + Dehydroascorbate; Dehydroascorbic acid; L-Dehydroascorbate; L-Dehydroascorbic acid ⇌ (4R,5S)-4,5,6-Trihydroxy-2,3-dioxohexanoate; 2,3-Diketo-L-gulonate  (cytoplasm)
   Genes: Q01578

82. beta-fructofuranosidase, EC 3.2.1.26
   H2O;Water + Sucrose 6-phosphate; 6-Phosphosucrose; 6-O-Phosphonosucrose; beta-D-Fructofuranosyl-6-O-phosphono-alpha-D-glucopyranoside → D-Glucose 6-phosphate; Glucose 6-phosphate; Robison ester + D-Fructose; Levulose; Fruit sugar; D-arabino-Hexulose  (cytoplasm)
   Genes: P0DJA4 and P0DJA7

83. glucose-6-phosphate isomerase, EC 5.3.1.9
   D-Glucose 6-phosphate; Glucose 6-phosphate; Robison ester ⇌ D-Fructose 6-phosphate; D-Fructose 6-phosphoric acid; Neuberg ester  (cytoplasm)
   Genes: P28718

84. mannose-6-phosphate isomerase, EC 5.3.1.8
   D-Mannose 6-phosphate ⇌ D-Fructose 6-phosphate; D-Fructose 6-phosphoric acid; Neuberg ester  (cytoplasm)
   Genes: Q5NN53

85. R24
   D-Fructose 6-phosphate; D-Fructose 6-phosphoric acid; Neuberg ester ⇌ beta-D-Fructose 6-phosphate  (cytoplasm)

86. mannose-6-phosphate isomerase, EC 5.3.1.8
   D-Mannose 6-phosphate ⇌ beta-D-Fructose 6-phosphate  (cytoplasm)
   Genes: Q5NN53

87. phosphoglucose mutase, EC 5.4.2.2
   D-Glucose 1-phosphate; alpha-D-Glucose 1-phosphate; Cori ester; D-Glucose alpha-1-phosphate ⇌ D-Glucose 6-phosphate; Glucose 6-phosphate; Robison ester  (cytoplasm)

88. myo-inositol-1-phosphate synthase, EC 5.5.1.4
   H+;Hydron + D-Glucose 6-phosphate; Glucose 6-phosphate; Robison ester → 1D-myo-Inositol 3-phosphate; D-myo-Inositol 3-phosphate; myo-Inositol 3-phosphate; Inositol 3-phosphate; 1D-myo-Inositol 3-monophosphate; D-myo-Inositol 3-monophosphate; myo-Inositol 3-monophosphate; Inositol 3-monophosphate; 1L-myo-Inositol 1-phosphate; L-myo-Inositol 1-phosphate  (cytoplasm)

89. R19
   2 H+;Hydron + D-Glucose 6-phosphate; Glucose 6-phosphate; Robison ester ⇌ alpha-D-Glucose 6-phosphate  (cytoplasm)

90. R20
   2 H+;Hydron + D-Glucose 6-phosphate; Glucose 6-phosphate; Robison ester ⇌ beta-D-Glucose 6-phosphate  (cytoplasm)

91. N-acetylglucosamine-6-phosphate deacetylase, EC 3.5.1.25
   H2O;Water + N-Acetyl-D-galactosamine 6-phosphate → Acetate; Acetic acid; Ethanoic acid + D-Galactosamine 6-phosphate  (cytoplasm)
   Genes: Q5NNX4

92. beta-N-acetylhexosaminidase, EC 3.2.1.52
   H2O;Water + GA2; GalNAc-beta1->4Gal-beta1->4Glc-beta1->1'Cer; GalNAc-beta1->4LacCer → N-Acetyl-D-galactosamine; N-Acetyl-D-chondrosamine; 2-Acetamido-2-deoxy-D-galactose + beta-D-Galactosyl-(1->4)-beta-D-glucosyl-(1<->1)-ceramide; beta-D-Galactosyl-1,4-beta-D-glucosylceramide; Lactosylceramide; Gal-beta1->4Glc-beta1->1'Cer; LacCer; Lactosyl-N-acylsphingosine; D-Galactosyl-1,4-beta-D-glucosylceramide  (cytoplasm)
   Genes: H2VFN5

93. beta-galactosidase, EC 3.2.1.23
   H2O;Water + beta-D-Galactosyl-(1->4)-beta-D-glucosyl-(1<->1)-ceramide; beta-D-Galactosyl-1,4-beta-D-glucosylceramide; Lactosylceramide; Gal-beta1->4Glc-beta1->1'Cer; LacCer; Lactosyl-N-acylsphingosine; D-Galactosyl-1,4-beta-D-glucosylceramide → D-Galactose; D-Galactopyranose + beta-D-Glucosyl-(1<->1)-ceramide; Glucosylceramide; Glucocerebroside; D-Glucosyl-N-acylsphingosine  (cytoplasm)
   Genes: Q5NP32

94. beta-N-acetylhexosaminidase, EC 3.2.1.52
   H2O;Water + Globoside; Globoside I; N-Acetyl-galactosaminyl-1,3-D-galactosyl-1,4-D-galactosyl-1,4-D-glucosylceramide; N-Acetyl-D-galactosaminyl-1,3-D-galactosyl-1,4-D-galactosyl-1,4-D-glucosylceramide → N-Acetyl-D-galactosamine; N-Acetyl-D-chondrosamine; 2-Acetamido-2-deoxy-D-galactose + alpha-D-Galactosyl-(1->4)-beta-D-galactosyl-(1->4)-beta-D-glucosyl-(1<->1)-ceramide; Globotriosylceramide; Trihexosylceramide; Gal-alpha1->4Gal-beta1->4Glc-beta1->1'Cer; Gal-alpha1->4LacCer; D-Galactosyl-1,4-D-galactosyl-1,4-D-glucosylceramide  (cytoplasm)
   Genes: H2VFN5

95. phosphoglycolate phosphatase, EC 3.1.3.18
   H2O;Water + 2-Phosphoglycolate; Phosphoglycolic acid → Orthophosphate; Phosphate; Phosphoric acid; Orthophosphoric acid + Glycolate; Glycolic acid; Hydroxyacetic acid  (cytoplasm)
   Genes: Q5NQ84 or Q5NLI1

96. ornithine transcarbamylase, EC 2.1.3.3
   L-Ornithine; (S)-2,5-Diaminovaleric acid; (S)-2,5-Diaminopentanoic acid; (S)-2,5-Diaminopentanoate + Carbamoyl phosphate ⇌ Orthophosphate; Phosphate; Phosphoric acid; Orthophosphoric acid + H+;Hydron + L-Citrulline; 2-Amino-5-ureidovaleric acid; Citrulline  (cytoplasm)
   Genes: Q5NQH1

97. 2-dehydro-3-deoxyphosphooctonate aldolase (KDO 8-P synthase), EC 2.5.1.55
   Orthophosphate; Phosphate; Phosphoric acid; Orthophosphoric acid + 3-Deoxy-D-manno-octulosonate 8-phosphate; 2-Dehydro-3-deoxy-D-octonate 8-phosphate → H2O;Water + Phosphoenolpyruvate; Phosphoenolpyruvic acid; PEP + D-Arabinose 5-phosphate  (cytoplasm)
   Genes: Q5NME8

98. N-formylglutamate deformylase, EC 3.5.1.68
   H2O;Water + N-Formyl-L-glutamate → L-Glutamate; L-Glutamic acid; L-Glutaminic acid; Glutamate + Formate; Methanoic acid; Formic acid + 2 H+;Hydron  (cytoplasm)
   Genes: Q5NNA5

99. alanine transaminase, EC 2.6.1.2
   Pyruvate; Pyruvic acid; 2-Oxopropanoate; 2-Oxopropanoic acid; Pyroracemic acid + L-Glutamate; L-Glutamic acid; L-Glutaminic acid; Glutamate ⇌ 2-Oxoglutarate; Oxoglutaric acid; 2-Ketoglutaric acid; alpha-Ketoglutaric acid + L-Alanine; L-2-Aminopropionic acid; L-alpha-Alanine  (cytoplasm)

100. branched-chain amino acid aminotransferase, EC 2.6.1.42
   2-Oxoglutarate; Oxoglutaric acid; 2-Ketoglutaric acid; alpha-Ketoglutaric acid + (S)-2-Aminobutanoate; (S)-2-Aminobutanoic acid; (S)-2-Aminobutyric acid ⇌ L-Glutamate; L-Glutamic acid; L-Glutaminic acid; Glutamate + 2-Oxobutanoate; 2-Ketobutyric acid; 2-Oxobutyric acid; 2-Oxobutyrate; 2-Oxobutanoic acid; alpha-Ketobutyric acid; alpha-Ketobutyrate  (cytoplasm)
   Genes: Q5NP23 or Q5NRB5

101. aromatic-amino-acid transaminase, EC 2.6.1.57
   L-Glutamate; L-Glutamic acid; L-Glutaminic acid; Glutamate + 4-Methylthio-2-oxobutanoic acid; 4-Methylthio-2-oxobutanoate; 2-Keto-4-methylthiobutyric acid; 2-Oxo-4-methylthiobutanoate; 2-Oxo-4-methylthiobutanoic acid → 2-Oxoglutarate; Oxoglutaric acid; 2-Ketoglutaric acid; alpha-Ketoglutaric acid + L-Methionine; Methionine; L-2-Amino-4methylthiobutyric acid  (cytoplasm)
   Genes: Q5NNZ9

102. homocitrate synthase, EC 2.3.3.14
   H2O;Water + Acetyl-CoA; Acetyl coenzyme A + 2-Oxoglutarate; Oxoglutaric acid; 2-Ketoglutaric acid; alpha-Ketoglutaric acid → CoA; Coenzyme A; CoA-SH + H+;Hydron + (R)-2-Hydroxybutane-1,2,4-tricarboxylate; Homocitrate; Homocitric acid; 3-Hydroxy-3-carboxyadipic acid; (R)-2-Hydroxy-1,2,4-butanetricarboxylic acid  (cytoplasm)
   Genes: H2VFP9

103. formate C-acetyltransferase, EC 2.3.1.54
   CoA; Coenzyme A; CoA-SH + Pyruvate; Pyruvic acid; 2-Oxopropanoate; 2-Oxopropanoic acid; Pyroracemic acid → Acetyl-CoA; Acetyl coenzyme A + Formate; Methanoic acid; Formic acid  (cytoplasm)
   Genes: Q5NM66

104. serine O-acetyltransferase, EC 2.3.1.30
   Acetyl-CoA; Acetyl coenzyme A + L-Serine; L-2-Amino-3-hydroxypropionic acid; L-3-Hydroxy-alanine; Serine ⇌ CoA; Coenzyme A; CoA-SH + O-Acetyl-L-serine; O3-Acetyl-L-serine  (cytoplasm)
   Genes: Q5NLQ6

105. formate C-acetyltransferase, EC 2.3.1.54
   CoA; Coenzyme A; CoA-SH + 2-Oxobutanoate; 2-Ketobutyric acid; 2-Oxobutyric acid; 2-Oxobutyrate; 2-Oxobutanoic acid; alpha-Ketobutyric acid; alpha-Ketobutyrate ⇌ Formate; Methanoic acid; Formic acid + Propanoyl-CoA; Propionyl-CoA; Propionyl coenzyme A  (cytoplasm)
   Genes: Q5NM66

106. formate--tetrahydrofolate ligase, EC 6.3.4.3
   ATP; Adenosine 5'-triphosphate + Formate; Methanoic acid; Formic acid + Tetrahydrofolate; 5,6,7,8-Tetrahydrofolate; Tetrahydrofolic acid; THF; (6S)-Tetrahydrofolate; (6S)-Tetrahydrofolic acid; (6S)-THFA → ADP; Adenosine 5'-diphosphate + Orthophosphate; Phosphate; Phosphoric acid; Orthophosphoric acid + 10-Formyltetrahydrofolate; 10-Formyl-THF  (cytoplasm)
   Genes: Q5NQC7

107. glycerol-3-phosphate acyltransferase PlsX or glycerol-3-phosphate acyltransferase PlsY, EC 2.3.1.15
   2 H+;Hydron + sn-Glycerol 3-phosphate; Glycerophosphoric acid; D-Glycerol 1-phosphate + 2,3-Dehydroacyl-CoA; Dehydroacyl-CoA ⇌ CoA; Coenzyme A; CoA-SH + 1-Acyl-sn-glycerol 3-phosphate; 2-Lysophosphatidate; Lysophosphatidate; Lysophosphatidic acid  (cytoplasm)
   Genes: Q5NL86 or Q5NN91

108. 1-acyl-sn-glycerol-3-phosphate acyltransferase, EC 2.3.1.51
   2,3-Dehydroacyl-CoA; Dehydroacyl-CoA + 1-Acyl-sn-glycerol 3-phosphate; 2-Lysophosphatidate; Lysophosphatidate; Lysophosphatidic acid ⇌ CoA; Coenzyme A; CoA-SH + 2 H+;Hydron + Phosphatidate; Phosphatidic acid; 1,2-Diacyl-sn-glycerol 3-phosphate; 3-sn-Phosphatidate  (cytoplasm)
   Genes: Q5NQG1

109. iron-containing alcohol dehydrogenase, EC 1.1.1.-
   NAD+; NAD; Nicotinamide adenine dinucleotide; DPN; Diphosphopyridine nucleotide; Nadide; beta-NAD+ + CoA; Coenzyme A; CoA-SH + Ethylene oxide → NADH; DPNH; Reduced nicotinamide adenine dinucleotide + Acetyl-CoA; Acetyl coenzyme A + H+;Hydron  (cytoplasm)
   Genes: H2VFM0

110. enoyl-[acyl-carrier protein] reductase I and II, EC 1.3.1.9
   NAD+; NAD; Nicotinamide adenine dinucleotide; DPN; Diphosphopyridine nucleotide; Nadide; beta-NAD+ + Acyl-[acyl-carrier protein] ⇌ NADH; DPNH; Reduced nicotinamide adenine dinucleotide + H+;Hydron + trans-2,3-Dehydroacyl-[acyl-carrier protein]; trans-2-Enoyl-[acyl-carrier protein]  (cytoplasm)
   Genes: Q5NLU4 and Q5NLY4

111. R183, EC 1.1.1.-
   NAD+; NAD; Nicotinamide adenine dinucleotide; DPN; Diphosphopyridine nucleotide; Nadide; beta-NAD+ + 5-Hydroxypentanoate ⇌ NADH; DPNH; Reduced nicotinamide adenine dinucleotide + H+;Hydron + 5-Oxopentanoate; Glutarate semialdehyde  (cytoplasm)

112. 1-piperideine-2-carboxylate or 1-pyrroline-2-carboxylate reductase [NAD(P)H], EC 1.5.1.1
   NAD+; NAD; Nicotinamide adenine dinucleotide; DPN; Diphosphopyridine nucleotide; Nadide; beta-NAD+ + L-Proline; 2-Pyrrolidinecarboxylic acid ⇌ NADH; DPNH; Reduced nicotinamide adenine dinucleotide + 2 H+;Hydron + 1-Pyrroline-2-carboxylate; 1-Pyrroline-2-carboxylic acid; delta1-Pyrroline 2-carboxylate; 1-Pyrroline 2-carboxylate  (cytoplasm)
   Genes: Q5NL11

113. 1-piperideine-2-carboxylate or 1-pyrroline-2-carboxylate reductase [NAD(P)H], EC 1.5.1.1
   NAD+; NAD; Nicotinamide adenine dinucleotide; DPN; Diphosphopyridine nucleotide; Nadide; beta-NAD+ + L-Pipecolate; Pipecolinic acid; Pipecolic acid; 2-Piperidinecarboxylic acid; (S)-Piperidine-2-carboxylic acid ⇌ NADH; DPNH; Reduced nicotinamide adenine dinucleotide + H+;Hydron + delta1-Piperideine-2-carboxylate; 1,2-Didehydropiperidine-2-carboxylate; 1-Piperideine-2-carboxylate  (cytoplasm)
   Genes: Q5NL11

114. glutathione-disulfide reductase, EC 1.8.1.7
   NADH; DPNH; Reduced nicotinamide adenine dinucleotide + H+;Hydron + Glutathione disulfide; GSSG; Oxiglutatione; Oxidized glutathione ⇌ NAD+; NAD; Nicotinamide adenine dinucleotide; DPN; Diphosphopyridine nucleotide; Nadide; beta-NAD+ + 2 Glutathione; 5-L-Glutamyl-L-cysteinylglycine; N-(N-gamma-L-Glutamyl-L-cysteinyl)glycine; gamma-L-Glutamyl-L-cysteinyl-glycine; GSH; Reduced glutathione  (cytoplasm)
   Genes: Q5NN75

115. hydroxyl amine reductase
   H2O;Water + NAD+; NAD; Nicotinamide adenine dinucleotide; DPN; Diphosphopyridine nucleotide; Nadide; beta-NAD+ + Ammonia; NH3 → NADH; DPNH; Reduced nicotinamide adenine dinucleotide + 2 H+;Hydron + Hydroxylamine;NH2OH  (cytoplasm)
   Genes: Q5NRB3

116. 2-oxoglutarate reductase, EC 1.1.1.399
   NAD+; NAD; Nicotinamide adenine dinucleotide; DPN; Diphosphopyridine nucleotide; Nadide; beta-NAD+ + (R)-2-Hydroxyglutarate;(R)-Hydroxyglutarate ⇌ NADH; DPNH; Reduced nicotinamide adenine dinucleotide + 2-Oxoglutarate; Oxoglutaric acid; 2-Ketoglutaric acid; alpha-Ketoglutaric acid + H+;Hydron  (cytoplasm)
   Genes: Q5NLV1

117. NAD(P)H dehydrogenase (quinone), EC 1.6.5.2
   NADH; DPNH; Reduced nicotinamide adenine dinucleotide + H+;Hydron + Menaquinone; Vitamin K2 → NAD+; NAD; Nicotinamide adenine dinucleotide; DPN; Diphosphopyridine nucleotide; Nadide; beta-NAD+ + Menaquinol; Reduced menaquinone; Vitamin K2 hydroquinone; Reduced vitamin K2  (cytoplasm)
   Genes: Q5NL37 or Q9XBR5

118. 3-isopropylmalate dehydrogenase, EC 1.1.1.85
   NAD+; NAD; Nicotinamide adenine dinucleotide; DPN; Diphosphopyridine nucleotide; Nadide; beta-NAD+ + (2R,3S)-3-Isopropylmalate; 3-Isopropylmalate; 3-Carboxy-2-hydroxy-4-methylpentanoate; 2-D-threo-Hydroxy-3-carboxy-isocaproate → NADH; DPNH; Reduced nicotinamide adenine dinucleotide + CO2; Carbon dioxide + 4-Methyl-2-oxopentanoate; 2-Oxoisocaproate  (cytoplasm)
   Genes: Q5NPQ9

119. NAD(P)H dehydrogenase (quinone), EC 1.6.5.2
   NADH; DPNH; Reduced nicotinamide adenine dinucleotide + H+;Hydron + Phylloquinone; Vitamin K1; Phytonadione; 2-Methyl-3-phytyl-1,4-naphthoquinone → NAD+; NAD; Nicotinamide adenine dinucleotide; DPN; Diphosphopyridine nucleotide; Nadide; beta-NAD+ + Phylloquinol; Vitamin K1 hydroquinone; Phytonadiol  (cytoplasm)
   Genes: Q5NL37 or Q9XBR5

120. succinylglutamic semialdehyde dehydrogenase, EC 1.2.1.71
   H2O;Water + NAD+; NAD; Nicotinamide adenine dinucleotide; DPN; Diphosphopyridine nucleotide; Nadide; beta-NAD+ + N-Succinyl-L-glutamate 5-semialdehyde; (2S)-2-(3-Carboxypropanoylamino)-5-oxopentanoic acid → NADH; DPNH; Reduced nicotinamide adenine dinucleotide + 2 H+;Hydron + N-Succinyl-L-glutamate; (2S)-2-(3-Carboxypropanoylamino)pentanedioic acid  (cytoplasm)
   Genes: Q5NN14

121. R15
   NADH; DPNH; Reduced nicotinamide adenine dinucleotide + 2-C-Methyl-D-erythritol 2,4-cyclodiphosphate; 3-Methyl-1,2,3,4-tetrahydroxybutane-1,3-cyclic bisphosphate → H2O;Water + NAD+; NAD; Nicotinamide adenine dinucleotide; DPN; Diphosphopyridine nucleotide; Nadide; beta-NAD+ + 1-Hydroxy-2-methyl-2-butenyl 4-diphosphate; (E)-4-Hydroxy-3-methyl-but-2-enyl diphosphate; (E)-4-Hydroxy-3-methylbut-2-en-1-yl diphosphate  (cytoplasm)

122. 4-phytase, EC 3.1.3.26
   H2O;Water + 10 H+;Hydron + Phytic acid; Phytate; myo-Inositol hexakisphosphate; 1D-myo-Inositol 1,2,3,4,5,6-hexakisphosphate; D-myo-Inositol 1,2,3,4,5,6-hexakisphosphate; myo-Inositol 1,2,3,4,5,6-hexakisphosphate; Inositol 1,2,3,4,5,6-hexakisphosphate; 1D-myo-Inositol hexakisphosphate → Orthophosphate; Phosphate; Phosphoric acid; Orthophosphoric acid + Inositol 1,2,3,5,6-pentakisphosphate; myo-Inositol 1,2,3,5,6-pentakisphosphate; 1D-myo-Inositol 1,2,3,5,6-pentakisphosphate; 1L-myo-Inositol 1,2,3,4,5-pentakisphosphate  (cytoplasm)
   Genes: Q5NRG9

123. Inorganic pyrophosphatase, EC 3.6.1.1
   H2O;Water + Diphosphate; Diphosphoric acid; Pyrophosphate; Pyrophosphoric acid; PPi → 2 Orthophosphate; Phosphate; Phosphoric acid; Orthophosphoric acid + H+;Hydron  (cytoplasm)
   Genes: Q5NMC9

124. pyruvate decarboxylase, EC 4.1.1.1
   Thiamin diphosphate; Thiamine diphosphate; Thiamin pyrophosphate; TPP; ThPP + H+;Hydron + Acetaldehyde; Ethanal ⇌ 2-(alpha-Hydroxyethyl)thiamine diphosphate; 2-Hydroxyethyl-ThPP  (cytoplasm)
   Genes: P06672

125. acetolactate synthase I/II/III large subunit AND acetolactate synthase I/III small subunit, EC 2.2.1.6
   Thiamin diphosphate; Thiamine diphosphate; Thiamin pyrophosphate; TPP; ThPP + H+;Hydron + (S)-2-Acetolactate; (S)-2-Hydroxy-2-methyl-3-oxobutanoate; (2S)-2-Hydroxy-2-methyl-3-oxobutanoate ⇌ Pyruvate; Pyruvic acid; 2-Oxopropanoate; 2-Oxopropanoic acid; Pyroracemic acid + 2-(alpha-Hydroxyethyl)thiamine diphosphate; 2-Hydroxyethyl-ThPP  (cytoplasm)
   Genes: Q5NPP9 and Q5NNE7 and Q5NNE6

126. pyruvate decarboxylase, EC 4.1.1.1
   Pyruvate; Pyruvic acid; 2-Oxopropanoate; 2-Oxopropanoic acid; Pyroracemic acid + H+;Hydron + Acetaldehyde; Ethanal → CO2; Carbon dioxide + Acetoin; 2-Acetoin; 3-Hydroxybutan-2-one; 3-Hydroxy-2-butanone; Dimethylketol  (cytoplasm)
   Genes: P06672

127. carbonic anhydrase, EC 4.2.1.1
   H+;Hydron + HCO3-; Bicarbonate; Hydrogen carbonate; Acid carbonate ⇌ H2O;Water + CO2; Carbon dioxide  (cytoplasm)
   Genes: Q5NNF3

128. S-Formylglutathione hydralase, EC 3.1.2.12
   H2O;Water + S-Formylglutathione → Glutathione; 5-L-Glutamyl-L-cysteinylglycine; N-(N-gamma-L-Glutamyl-L-cysteinyl)glycine; gamma-L-Glutamyl-L-cysteinyl-glycine; GSH; Reduced glutathione + Formate; Methanoic acid; Formic acid + H+;Hydron  (cytoplasm)

129. formaldehyde glutathione ligase (spontaneous), EC 4.4.1.22
   Glutathione; 5-L-Glutamyl-L-cysteinylglycine; N-(N-gamma-L-Glutamyl-L-cysteinyl)glycine; gamma-L-Glutamyl-L-cysteinyl-glycine; GSH; Reduced glutathione + Formaldehyde; Methanal; Oxomethane; Oxomethylene; Methylene oxide; Formalin ⇌ S-(Hydroxymethyl)glutathione  (cytoplasm)

130. glutathione S-transferase, EC 2.5.1.18
   Glutathione; 5-L-Glutamyl-L-cysteinylglycine; N-(N-gamma-L-Glutamyl-L-cysteinyl)glycine; gamma-L-Glutamyl-L-cysteinyl-glycine; GSH; Reduced glutathione + RX; Organic halide → Halide; Hydrogen halide; HX; Halo acid + R-S-Glutathione  (cytoplasm)
   Genes: Q5NP01 or H2VFR8

131. UTP---glucose-1-phosphate uridylyltransferase, EC 2.7.7.9
   UTP; Uridine 5'-triphosphate; Uridine triphosphate + H+;Hydron + D-Glucose 1-phosphate; alpha-D-Glucose 1-phosphate; Cori ester; D-Glucose alpha-1-phosphate → Diphosphate; Diphosphoric acid; Pyrophosphate; Pyrophosphoric acid; PPi + UDP-glucose; UDPglucose; UDP-D-glucose; Uridine diphosphate glucose; UDP-alpha-D-glucose  (cytoplasm)
   Genes: Q5NLL9

132. D-ribitol-5-phosphate cytidylyltransferase, EC 2.7.7.40
   CTP; Cytidine 5'-triphosphate; Cytidine triphosphate + H+;Hydron + D-Ribitol 5-phosphate;Ribitol 5-phosphate;L-Ribitol 1-phosphate ⇌ Diphosphate; Diphosphoric acid; Pyrophosphate; Pyrophosphoric acid; PPi + CDP-ribitol;CDP-L-ribitol;CDP 5-ester with D-ribitol  (cytoplasm)
   Genes: Q5NQM7

133. N-acetyl-alpha-D-muramate 1-phosphate uridylyltransferase, EC 2.7.7.99
   UTP; Uridine 5'-triphosphate; Uridine triphosphate + H+;Hydron + N-Acetylmuramic acid alpha-1-phosphate;N-Acetylmuramate alpha-1-phosphate;MurNAc alpha-1-phosphate;N-Acetyl-alpha-D-muramate 1-phosphate ⇌ Diphosphate; Diphosphoric acid; Pyrophosphate; Pyrophosphoric acid; PPi + UDP-N-acetylmuramate; UDP-N-acetyl-alpha-D-muramate; UDP-N-acetylmuramic acid; UDP-MurNAc  (cytoplasm)
   Genes: Q5NNI6

134. AMP pyrophosphorylase
   Diphosphate; Diphosphoric acid; Pyrophosphate; Pyrophosphoric acid; PPi + 1-(5'-Phosphoribosyl)-5-amino-4-imidazolecarboxamide; 5'-Phosphoribosyl-5-amino-4-imidazolecarboxamide; 5'-Phospho-ribosyl-5-amino-4-imidazole carboxamide; AICAR; 5-Aminoimidazole-4-carboxamide ribotide; 5-Phosphoribosyl-4-carbamoyl-5-aminoimidazole; 5-Amino-1-(5-phospho-D-ribosyl)imidazole-4-carboxamide ⇌ 5-Phospho-alpha-D-ribose 1-diphosphate; 5-Phosphoribosyl diphosphate; 5-Phosphoribosyl 1-pyrophosphate; PRPP + 5-Amino-4-imidazolecarboxyamide  (cytoplasm)

135. orotate phosphoribosyltransferase, EC 2.4.2.10
   2 H+;Hydron + 5-Phospho-alpha-D-ribose 1-diphosphate; 5-Phosphoribosyl diphosphate; 5-Phosphoribosyl 1-pyrophosphate; PRPP + 5-FU; Fluorouracil; 5-Fluorouracil ⇌ Diphosphate; Diphosphoric acid; Pyrophosphate; Pyrophosphoric acid; PPi + 5-Fluorouridine monophosphate  (cytoplasm)
   Genes: Q5NLS9

136. biotin---[biotin carboxyl-carrier protein] ligase, EC 6.3.4.15
   ATP; Adenosine 5'-triphosphate + Biotin + Apo-[acetyl-CoA:carbon-dioxide ligase (ADP-forming)];Apo-[acetyl-CoA carboxylase] ⇌ Diphosphate; Diphosphoric acid; Pyrophosphate; Pyrophosphoric acid; PPi + AMP; Adenosine 5'-monophosphate; Adenylic acid; Adenylate; 5'-AMP; 5'-Adenylic acid; 5'-Adenosine monophosphate; Adenosine 5'-phosphate + [Acetyl-CoA:carbon-dioxide ligase (ADP-forming)];Holo-[acetyl-CoA:carbon-dioxide ligase (ADP-forming)];Biotin-[acetyl CoA:carbon-dioxide ligase (ADP-forming)]; Holo-[acetyl-CoA carboxylase];Biotin-[acetyl-CoA carboxylase]  (cytoplasm)
   Genes: Q5NLB8